Pathway: pyridoxal 5'-phosphate biosynthesis
Organism: Hyperthermus butylicus (strain DSM 5456 / JCM 9403 / PLM1-5)

Class: Cofactor biosynthesis

Member: Pyridoxal 5'-phosphate synthase subunit PdxS, gene pdxS (Hbut_1032), UniProt A2BLL5, EC 4.3.3.6
  aldehydo-D-ribose 5-phosphate + D-glyceraldehyde 3-phosphate + L-glutamine = pyridoxal 5'-phosphate + L-glutamate + phosphate + 3 H2O + H(+) [RHEA:31507]
  Evidence for the pathway: by sequence model
Member: Pyridoxal 5'-phosphate synthase subunit PdxT, gene pdxT (Hbut_1033), UniProt A2BLL6, EC 4.3.3.6, 3.5.1.2
  aldehydo-D-ribose 5-phosphate + D-glyceraldehyde 3-phosphate + L-glutamine = pyridoxal 5'-phosphate + L-glutamate + phosphate + 3 H2O + H(+) [RHEA:31507]
  L-glutamine + H2O = L-glutamate + NH4(+) [RHEA:15889]
  Function: Catalyzes the hydrolysis of glutamine to glutamate and ammonia as part of the biosynthesis of pyridoxal 5'-phosphate. The resulting ammonia molecule is channeled to the active site of PdxS.
  Evidence for the pathway: by sequence model
